An enzyme

Reaction:
  polyvinyl alcohol + O2 = oxidized polyvinyl alcohol + H2O2

Reactions in KEGG:
  Polyvinyl alcohol + Oxygen <=> Oxidized polyvinyl alcohol + Hydrogen peroxide (R03135)

Substrates:
  polyvinyl alcohol; O2

Products:
  oxidized polyvinyl alcohol; H2O2

Name of this enzyme: polyvinyl-alcohol oxidase
EC 1.1.3.30
Class: Oxidoreductases > Acting on the CH-OH group of donors > With oxygen as acceptor
Systematic name: polyvinyl-alcohol:oxygen oxidoreductase
Also called: dehydrogenase, polyvinyl alcohol; PVA oxidase

History:
  EC 1.1.3.30 created 1992

References:
  Shimao M et al. Localization of Polyvinyl Alcohol Oxidase Produced by a Bacterial Symbiont, Pseudomonas sp. Strain VM15C. Appl Environ Microbiol 49:8-10 (1985) PMID:16346711
  Shimao M et al. Pyrroloquinoline Quinone-Dependent Cytochrome Reduction in Polyvinyl Alcohol-Degrading Pseudomonas sp. Strain VM15C. Appl Environ Microbiol 55:275-278 (1989) PMID:16347841
